MNXR123712: 4alpha-formyl-4beta-methyl-5alpha-cholesta-8,24-dien-3beta-ol 4-hydroxylase

Reaction: 2 an oxidized b-type cytochrome (MNXM726594) + 4beta-methylzymosterol-4alpha-carboxylate (MNXM732410) + H2O (WATER) = 2 a reduced b-type cytochrome (MNXM726611) + O2 (MNXM735438) + 4beta-methylzymosterol-4alpha-carbaldehyde (MNXM739477)
Not balanced or not checked.
Compounds:
- an oxidized b-type cytochrome (MNXM726594; metacycM:Cytochromes-B-Oxidized), C34H30FeN4O4*, charge -1, SMILES [*][Fe-]123N4C5=CC6=[N+]1C(=CC1=C(C=C)C(C)=C(C=C7C(C)=C(CCC(=O)[O-])C(=[N+]72)C=C4C(CCC(=O)[O-])=C5C)N13)C(C)=C6C=C
- 4beta-methylzymosterol-4alpha-carboxylate (MNXM732410; chebi:64925), C29H45O3, charge -1, SMILES CC(C)=CCC[C@@H](C)[C@H]1CC[C@H]2C3=C(CC[C@]12C)[C@@]1(C)CC[C@H](O)[C@@](C)(C(=O)[O-])[C@@H]1CC3
- H2O (WATER; mnx:WATER), H2O, charge 0, SMILES [H]O[H]
- a reduced b-type cytochrome (MNXM726611; metacycM:Cytochromes-B-Reduced), C34H30FeN4O4*, charge -2, SMILES [*][Fe-2]123N4C5=CC6=[N+]1C(=CC1=C(C=C)C(C)=C(C=C7C(C)=C(CCC(=O)[O-])C(=[N+]72)C=C4C(CCC(=O)[O-])=C5C)N13)C(C)=C6C=C
- O2 (MNXM735438; chebi:15379), O2, charge 0, SMILES O=O
- 4beta-methylzymosterol-4alpha-carbaldehyde (MNXM739477; chebi:87287), C29H46O2, charge 0, SMILES CC(C)=CCC[C@@H](C)[C@H]1CC[C@H]2C3=C(CC[C@]12C)[C@@]1(C)CC[C@H](O)[C@@](C)(C=O)[C@@H]1CC3

The same reaction in each source database:
- MetaCyc RXN66-312 (4alpha-formyl-4beta-methyl-5alpha-cholesta-8,24-dien-3beta-ol 4-hydroxylase): 4alpha-formyl-4beta-methyl-5alpha-cholesta-8,24-dien-3beta-ol + 2 a ferrocytochrome b5 + dioxygen + H+ => 4alpha-carboxy-4beta-methyl-5alpha-cholesta-8,24-dien-3beta-ol + 2 a ferricytochrome b5 + H2O
